Transcription factor: FOXM1 (forkhead box M1)
Species: Homo sapiens
Database: CollecTRI
Content: signed transcription factor to target gene interactions collected from curated and text-mined resources

Activated targets (89):
- ABCC2 (ATP binding cassette subfamily C member 2): ExTRI (sign from the factor's usual mode); PMID 19010343
- ACP5 (acid phosphatase 5, tartrate resistant): ExTRI, NTNU curated (sign from the factor's usual mode); PMID 23604121
- ALAS2 (5'-aminolevulinate synthase 2): ExTRI, NTNU curated; PMID 15123725
- ALB (albumin): ExTRI, NTNU curated; PMID 10542313, 1990282
- ALDOC (aldolase, fructose-bisphosphate C): ExTRI, NTNU curated (sign from the factor's usual mode); PMID 9602135
- AMBP (alpha-1-microglobulin/bikunin precursor): ExTRI, NTNU curated (sign from the factor's usual mode); PMID 9729465
- APOB (apolipoprotein B): ExTRI, NTNU curated; PMID 11229886
- APOE (apolipoprotein E): ExTRI, NTNU curated, TRRUST (sign from the factor's usual mode); PMID 11229886
- AR (androgen receptor): TRRUST; PMID 24583551
- AURKB (aurora kinase B): ExTRI, NTNU curated; PMID 22767597
- BMI1 (BMI1 proto-oncogene, polycomb ring finger): ExTRI, GEREDB, NTNU curated; PMID 18408007
- BRCA2 (BRCA2 DNA repair associated): ExTRI, NTNU curated; PMID 17101782, 20068070
- BRIP1 (BRCA1 interacting DNA helicase 1): TRRUST (sign from the factor's usual mode); PMID 23108394
- BTG2 (BTG anti-proliferation factor 2): TRRUST; PMID 19615363
- BUB1B (BUB1 mitotic checkpoint serine/threonine kinase B): ExTRI, NTNU curated (sign from the factor's usual mode); PMID 23002205
- C4BPB (complement component 4 binding protein beta): ExTRI, NTNU curated; PMID 8598458
- CAT (catalase): GEREDB; PMID 19696738
- CCNA2 (cyclin A2): GEREDB; PMID 20379221
- CCNB1 (cyclin B1): ExTRI, NTNU curated, TRRUST; PMID 11572993, 11682060, 15671063, 19097132, 19276163, 23812424
- CCND1 (cyclin D1): ExTRI, NTNU curated; PMID 11572993, 19097132, 23812424
- CCNE1 (cyclin E1): GEREDB; PMID 20332230
- CCNE2 (cyclin E2): GEREDB; PMID 18345025
- CCR2 (C-C motif chemokine receptor 2): ExTRI, GEREDB, NTNU curated; PMID 20837707
- CDC25A (cell division cycle 25A): ExTRI, NTNU curated, TRRUST; PMID 23240008
- CDC25B (cell division cycle 25B): TRRUST; PMID 19276163
- CDC6 (cell division cycle 6): ExTRI, NTNU curated, TRRUST; PMID 24583551
- CDH1 (cadherin 1): ExTRI, GEREDB, NTNU curated, TRRUST; PMID 16116478, 21311221
- CDKN1A (cyclin dependent kinase inhibitor 1A): ExTRI, NTNU curated (sign from the factor's usual mode); PMID 16314512, 17101782, 19097132, 20887555, 23804320
- CHEK1 (checkpoint kinase 1): ExTRI, GEREDB, NTNU curated; PMID 20887555
- CPS1 (carbamoyl-phosphate synthase 1): ExTRI, NTNU curated; PMID 9774647
- CTNNB1 (catenin beta 1): GEREDB (sign from the factor's usual mode); PMID 20660612
- CYP2B6 (cytochrome P450 family 2 subfamily B member 6): ExTRI, NTNU curated (sign from the factor's usual mode); PMID 8751713
- CYP3A4 (cytochrome P450 family 3 subfamily A member 4): ExTRI, NTNU curated, TRRUST (sign from the factor's usual mode); PMID 12695546, 15100175
- CYP7A1 (cytochrome P450 family 7 subfamily A member 1): DoRothEA-A, ExTRI, NTNU curated; PMID 15933209, 9013589, 9799805
- ERBB2 (erb-b2 receptor tyrosine kinase 2): ExTRI, GEREDB, NTNU curated; PMID 18254960
- ESR1 (estrogen receptor 1): DoRothEA-A, ExTRI, GEREDB, NTNU curated; PMID 16809346, 17875680
- FOXA2 (forkhead box A2): ExTRI, NTNU curated (sign from the factor's usual mode); PMID 1732730, 9602135
- FOXA3 (forkhead box A3): GEREDB (sign from the factor's usual mode); PMID 19819986, 9369482
- FOXF1 (forkhead box F1): ExTRI, NTNU curated; PMID 21199796
- FOXM1 (forkhead box M1): NTNU curated (sign from the factor's usual mode); PMID 1732730
- GCG (glucagon): ExTRI, NTNU curated (sign from the factor's usual mode); PMID 11773447
- GCK (glucokinase): ExTRI, NTNU curated, TFactS; PMID 11460882
- HELLS (helicase, lymphoid specific): ExTRI, NTNU curated (sign from the factor's usual mode); PMID 22461910
- HNF1A (HNF1 homeobox A): ExTRI, NTNU curated (sign from the factor's usual mode); PMID 11810258
- IGF1 (insulin like growth factor 1): ExTRI, NTNU curated (sign from the factor's usual mode); PMID 8943227
- IGFBP1 (insulin like growth factor binding protein 1): ExTRI, NTNU curated (sign from the factor's usual mode); PMID 7524494, 8817653
- IL6 (interleukin 6): GEREDB (sign from the factor's usual mode); PMID 15737987
- KDR (kinase insert domain receptor): ExTRI, NTNU curated; PMID 21199796
- KRT15 (keratin 15): ExTRI, NTNU curated, TRRUST (sign from the factor's usual mode); PMID 22761689
- LAMA4 (laminin subunit alpha 4): ExTRI, NTNU curated; PMID 15817462
- MAPK14 (mitogen-activated protein kinase 14): ExTRI, NTNU curated; PMID 20187950
- MAPK8 (mitogen-activated protein kinase 8): ExTRI, GEREDB, NTNU curated; PMID 18524773
- MMP2 (matrix metallopeptidase 2): ExTRI, GEREDB, NTNU curated; PMID 17404569, 17804744, 19813088, 20154714, 22943878
- MMP7 (matrix metallopeptidase 7): NTNU curated (sign from the factor's usual mode); PMID 22613004
- MMP9 (matrix metallopeptidase 9): GEREDB, NTNU curated; PMID 17804744, 19813088
- MYC (MYC proto-oncogene, bHLH transcription factor): DoRothEA-A, GEREDB, TRRUST; PMID 16965535, 18408007, 23804320
- NBN (nibrin): ExTRI, NTNU curated; PMID 24141789
- NEDD4 (NEDD4 E3 ubiquitin protein ligase): GEREDB (sign from the factor's usual mode); PMID 20332230
- NFATC3 (nuclear factor of activated T cells 3): ExTRI, NTNU curated; PMID 17366632
- NR0B2 (nuclear receptor subfamily 0 group B member 2): ExTRI, NTNU curated; PMID 12842887
- PCK1 (phosphoenolpyruvate carboxykinase 1): ExTRI, NTNU curated (sign from the factor's usual mode); PMID 15358835, 7532283, 8817653
- PLAU (plasminogen activator, urokinase): GEREDB, NTNU curated; PMID 19813088, 20154714
- PLAUR (plasminogen activator, urokinase receptor): NTNU curated; PMID 19813088
- PLK1 (polo like kinase 1): ExTRI, GEREDB, NTNU curated; PMID 19276163, 20379221, 23037713
- PRDX3 (peroxiredoxin 3): GEREDB; PMID 19696738
- PROC (protein C, inactivator of coagulation factors Va and VIIIa): ExTRI, NTNU curated; PMID 7592627, 8945631
- PROS1 (protein S): ExTRI, GEREDB, NTNU curated; PMID 14652633
- PTGS2 (prostaglandin-endoperoxide synthase 2): ExTRI, GEREDB, NTNU curated; PMID 18345025, 23635401
- RHOC (ras homolog family member C): NTNU curated (sign from the factor's usual mode); PMID 22613004
- ROCK1 (Rho associated coiled-coil containing protein kinase 1): ExTRI, NTNU curated; PMID 22613004
- SCGB1A1 (secretoglobin family 1A member 1): ExTRI, NTNU curated; PMID 22885335, 8216221
- SERPINA1 (serpin family A member 1): ExTRI, NTNU curated; PMID 17526725
- SERPINA10 (serpin family A member 10): ExTRI, GEREDB, NTNU curated; PMID 17526725
- SERPINA6 (serpin family A member 6): ExTRI, GEREDB, NTNU curated; PMID 17526725
- SFTPB (surfactant protein B): ExTRI, NTNU curated, TRRUST; PMID 10867648, 11004479, 11053014, 12161428, 20418387, 9252399
- SFTPC (surfactant protein C): GEREDB (sign from the factor's usual mode); PMID 20816795
- SLC2A2 (solute carrier family 2 member 2): ExTRI, GEREDB, NTNU curated; PMID 10748140, 11915024
- SNAI1 (snail family transcriptional repressor 1): ExTRI, NTNU curated; PMID 23288041
- SNAI2 (snail family transcriptional repressor 2): NTNU curated (sign from the factor's usual mode); PMID 23856032
- SOD2 (superoxide dismutase 2): GEREDB; PMID 19696738
- SOX2 (SRY-box transcription factor 2): ExTRI, NTNU curated; PMID 22885335
- TAT (tyrosine aminotransferase): ExTRI, NTNU curated (sign from the factor's usual mode); PMID 8817653
- TF (transferrin): ExTRI, NTNU curated; PMID 10919260
- TTR (transthyretin): ExTRI, NTNU curated; PMID 20735474, 2786140, 7862129, 7925656, 8029022
- UHMK1 (U2AF homology motif kinase 1): GEREDB; PMID 17984092
- VEGFA (vascular endothelial growth factor A): ExTRI, NTNU curated, TRRUST; PMID 18974115, 19813088, 21860419
- VEGFB (vascular endothelial growth factor B): TRRUST (sign from the factor's usual mode); PMID 21860419
- VTN (vitronectin): ExTRI, NTNU curated; PMID 12441652
- XRCC1 (X-ray repair cross complementing 1): ExTRI, NTNU curated; PMID 17101782, 20068070

Repressed targets (8):
- BIRC5 (baculoviral IAP repeat containing 5): ExTRI, NTNU curated; PMID 17018632
- CDC25C (cell division cycle 25C): GEREDB; PMID 16955137, 18345025
- TP53 (tumor protein p53): GEREDB; PMID 18408007
- ALDOB (aldolase, fructose-bisphosphate B): ExTRI, NTNU curated; PMID 1956774, 7843280, 8383844
- CDKN1B (cyclin dependent kinase inhibitor 1B): ExTRI, GEREDB, NTNU curated; PMID 16556734, 16955137, 17984092, 19235838
- FGB (fibrinogen beta chain): TRRUST; PMID 15737987
- AFP (alpha fetoprotein): ExTRI, GEREDB, NTNU curated; PMID 12215259, 9891062
- CDKN2A (cyclin dependent kinase inhibitor 2A): ExTRI, NTNU curated, TRRUST; PMID 16314512, 22461910
